Reaction: N-Acetyl-p-phenetidine (MNXM1099773) + CoA (MNXM727276) = acetyl-CoA (MNXM1104266) + 4-ethoxyaniline (MNXM20225)
Not balanced or not checked.

The same reaction in each source database:
- SABIO-RK: Acetyl-CoA + p-Phenetidine = Coenzyme A + N-Acetyl-p-phenetidine

Names: N-hydroxyarylamine O-acetyltransferase
EC numbers: 2.3.1.118 (N-hydroxyarylamine O-acetyltransferase)
Source identifiers: SABIO-RK 14460
MetaNetX MNXR172323
